Organism: Mus musculus
Assembly: homodimer

Components:
- Mad2l1 (Mitotic spindle assembly checkpoint protein MAD2A, UniProt Q9Z1B5), 2 copies

Evidence: biological system reconstruction evidence based on orthology evidence used in manual assertion (ECO:0005544)

Complex: Mitotic spindle assembly checkpoint complex MAD2
Complex Portal accession: CPX-90

The Spindle Assembly complex ensures accurate chromosome segregation by delaying anaphase entry by inhibiting Cdc20, the mitotic co-activator of the anaphase-promoting complex/cyclosome (APC/C), an E3 ubiquitin ligase. Mad2 adopts two distinct conformations; when unbound, it adopts an open conformation (O-Mad2) but upon binding to Mad1, the Mad2 C‐terminal tail crosses the entire surface of the beta‐sheet and locks Mad1. Upon mitotic entry, the Mad1-C-Mad2 core complex is recruited to kinetochores. Because Mad2 can dimerise, O-Mad2 from the cytosol can then be recruited to kinetochore-bound Mad1-C-Mad2. C-Mad2 within the Mad1-C-Mad2 core complex acts as a prion-like template, catalysing the conversion of additional O-Mad2 proteins to the closed conformation and in doing so binding Cdc20

Gene Ontology: positive regulation of mitotic cell cycle spindle assembly checkpoint (GO:0090267)